Organism: Mus musculus
Source: CORUM 5.0

Subunits:
Abl1
Abl2
Crk
Unc119

Complex: Abl1-Abl2-Crk-Unc119 complex